Reaction class: C1y-C8y:*-*:C1y+C2x+O2a-C8y+C8x+O2a; C1y-C8y:*-*:C1y+C2y+N1a-C8y+C8y+N1a
KEGG reaction class RC02565 (atom-type changes at the reaction centre, the different atoms and the matched atoms)

Substrate-product pairs
  2-Amino-2-deoxyisochorismate / 3-(1-Carboxyvinyloxy)anthranilate

Reactions
  2-Amino-2-deoxyisochorismate + FMN <=> 3-(1-Carboxyvinyloxy)anthranilate + Reduced FMN (R09559)
